Regulated operon: ylaJ
Species: Bacillus subtilis 168
Database: DBTBS 4.1

Genes
Genes Synonyms Direction Genome position Function COG ID
ylaJ
- 1548681..1549310

x1575-BAC  

Operon evidence: Genome analysis
Reference: Kuwana R, et al. (2002)

Promoters

Binding factor Regulation Location Absolute position Binding seq.(cis-element) Experimental evidence
SigG Promoter ND ND ND Kuwana R, et al. (2002): SDS-PAGE, RG

Terminator

Terminator sequence Absolute position Position from stop codon Free energy [kcal/mol] Downstream of
AACAATGACTAAGCTATAGCCTTGCGCTTTAGCTTTTTCTTATTTTGG
            >>>>>>>>     <<<<<<<<
1548660..1548680
1..21
-9.4
ylaJ
